MNXR205125: reaction in the MetaNetX namespace

Reaction: CMP + Phosphatidyl Glycerol Phosphate + H(+) = CDP-diacylglycerol(2-) + sn-glycerol 3-phosphate
Mass and charge balanced.
Compounds:
- CMP (MNXM1103302; chebi:60377), C9H12N3O8P, charge -2, SMILES NC1=NC(=O)N([C@@H]2O[C@H](COP(=O)([O-])[O-])[C@@H](O)[C@H]2O)C=C1
- Phosphatidyl Glycerol Phosphate (MNXM1564066; vmhM:pgp_hs), C8H11O13P2*2, charge -3, SMILES [*]C(=O)OCC(COP(=O)([O-])OCC(O)COP(=O)([O-])[O-])OC([*])=O
- H(+) (MNXM1; mnx:PROTON), H, charge 1, SMILES [H+]
- CDP-diacylglycerol(2-) (MNXM1563927; vmhM:cdpdag_hs), C14H17N3O15P2*2, charge -2, SMILES [*]C(=O)OC[C@H](COP(=O)([O-])OP(=O)([O-])OC[C@H]1O[C@@H](N2C=CC(N)=NC2=O)[C@H](O)[C@@H]1O)OC([*])=O
- sn-glycerol 3-phosphate (MNXM66; chebi:57597), C3H7O6P, charge -2, SMILES O=P([O-])([O-])OC[C@H](O)CO

The same reaction in each source database:
- VMH HMR_0582: CDP-diacylglycerol(2-) + Glycerol 3-phosphate => h + CMP + Phosphatidyl Glycerol Phosphate
- VMH PGPPT: CDP-diacylglycerol(2-) + Glycerol 3-phosphate => h + CMP + Phosphatidyl Glycerol Phosphate
